Apadenoson (USAN)
KEGG drug D03212

[Properties]
Formula: C23H30N6O6
Exact mass: 486.2227
Mol weight: 486.52

[Efficacy]
Diagnostic aid (contrast medium, mycordial perfusion), Adenosine A2a receptor agonist

[Targets]
ADORA2A

[Pathways of the targets]
Neuroactive ligand-receptor interaction (hsa04080)
Vascular smooth muscle contraction (hsa04270)

[Classification]
Target-based classification of drugs > G Protein-coupled receptors > Rhodopsin family > Adenosine > ADORA2A

[Comment]
Adjunct to nuclear myocardial perfusion imaging in patients unable to exercise adequately

[Cross-references]
CAS: 250386-15-3
PubChem: 17397365
LigandBox: D03212
